Reaction: Acyl Coenzyme A-Ld-Sm-Pool + sphing-4-enine = Ceramide (homo sapiens) + CoA
Not balanced or not checked.
Compounds:
- Acyl Coenzyme A-Ld-Sm-Pool (MNXM1092073; biggM:HC02048)
- sphing-4-enine (MNXM1364420; chebi:26743), C18H37NO2, charge 0, SMILES CCCCCCCCCCCCCC=C[C@@H](O)[C@@H](N)CO
- Ceramide (homo sapiens) (MNXM1103817; biggM:crm_hs), C19H36NO3*, charge 0, SMILES [*]C(=O)N[C@@H](CO)[C@H](O)/C=C/CCCCCCCCCCCCC
- CoA (MNXM727276; chebi:57287), C21H32N7O16P3S, charge -4, SMILES CC(C)(COP(=O)([O-])OP(=O)([O-])OC[C@H]1O[C@@H](N2C=NC3=C2N=CN=C3N)[C@H](O)[C@@H]1OP(=O)([O-])[O-])[C@@H](O)C(=O)NCCC(=O)NCCS

The same reaction in each source database:
- BiGG: Sphingosine cytosol + Acyl Coenzyme A-Ld-Sm-Pool = Coenzyme A + H+ + Ceramide (homo sapiens)

Names: Sphingosine N-Acyltransferase

Source identifiers: BiGG HMR_0758
MetaNetX MNXR158372
